Granulosa cell glucose and lipid metabolism on oocytes
Essential Role of Granulosa Cell Glucose and Lipid Metabolism on Oocytes and the Potential Metabolic Imbalance in Polycystic Ovary Syndrome. Chen-Hua Zhang, et al. Int J Mol Sci. 2023 Nov;24(22). PMC10671516, F3

Effects of granulosa cell glucose and lipid metabolism on oocytes. Glucose metabolism in granulosa cells mainly includes glycolysis, the pentose phosphate pathway, and the hexosamine biosynthesis pathway. Granulosa cells deliver energy precursors such as pyruvate and lactate to granulosa cells through glycolysis. GSH and NADPH are supplied to oocytes through the pentose phosphate pathway, which contributes to oxidative stress inhibition and mitotic regulation. Hyaluronic acid dissection is stabilized through the hexosamine biosynthesis pathway to maintain oocyte energy supply. Granulosa cell lipid metabolism is mainly divided into fatty acid metabolism and steroid metabolism. For fatty acid metabolism, granulosa cell β-oxidation products and oocyte meiosis-related factors promote each other to meet the meiotic energy supply. For steroid metabolism, granulosa cells can metabolize estrogen, progesterone, cortisol, and other hormones to achieve oocyte growth regulation. MCG—mural granulosa cell; PFK—phosphofructokinase; PDK—pyruvate dehydrogenase kinase; PDH—pyruvate dehydrogenase; HIF—hypoxia-inducible factor; GSH—glutathione; GSSH—glutathione disulfide; ROS—reactive oxygen species; NADPH—nicotinamide adenine dinucleotide phosphate; TCA—tricarboxylic acid cycle; OXPHOS—oxidative phosphorylation; HBP—hexosamine biosynthetic pathway; LDHA—lactate dehydrogenase A; LDHB—lactate dehydrogenase B; PRPP—phosphoribosyl pyrophosphate; Sirtuin—silent information regulator 2 (Sir2) proteins; GLUT—glucose transporter; MCT—monocarboxylate transporter; PRKA—protein kinase A; ACAC—acetyl-CoA carboxylase; CPT1—carnitine palmitoyltransferase 1; FFA—free fatty acid; PDE—phosphodiesterase; HSL—hormone-sensitive lipase; CGI-58—comparative gene identification 58; ATGL—adipose triglyceride lipase; PLIN2—perilipin 2; HDL—high-density lipoprotein

Text mining of the figure suggests these Homo sapiens genes: CCS, LDHA, LDHB, PLIN2
